Left side:
- hancockiamide G [hancockiamide G (1+)]: CHEBI:231789; formula C29H31N2O4, charge 1; SMILES COc1cc(C[C@H]2C[NH2+][C@@H](Cc3ccccc3)CN2C(=O)/C=C/c2ccccc2)cc2c1OCO2
- acetyl-CoA [acetyl-CoA(4−)]: CHEBI:57288; formula C23H34N7O17P3S, charge -4; SMILES CC(=O)SCCNC(=O)CCNC(=O)[C@H](O)C(C)(C)COP(=O)([O-])OP(=O)([O-])OC[C@H]1O[C@@H](n2cnc3c(N)ncnc32)[C@H](O)[C@@H]1OP(=O)([O-])[O-]
Right side:
- hancockiamide C: CHEBI:221693; formula C31H32N2O5, charge 0; SMILES COc1cc(C[C@H]2CN(C(C)=O)[C@@H](Cc3ccccc3)CN2C(=O)/C=C/c2ccccc2)cc2c1OCO2
- CoA [coenzyme A(4−)]: CHEBI:57287; formula C21H32N7O16P3S, charge -4; SMILES CC(C)(COP(=O)([O-])OP(=O)([O-])OC[C@H]1O[C@@H](n2cnc3c(N)ncnc32)[C@H](O)[C@@H]1OP(=O)([O-])[O-])[C@@H](O)C(=O)NCCC(=O)NCCS
- H(+) [hydron]: CHEBI:15378; formula H, charge 1; SMILES [H+]
Reaction SMILES (left to right): COC1=C2\OCO\C2=C/C(C[C@H]2C[NH2+][C@@H](CC3=CC=CC=C3)CN2C(=O)/C=C/C2=CC=CC=C2)=C\1.CC(=O)SCCNC(=O)CCNC(=O)[C@H](O)C(C)(C)COP(=O)([O-])OP(=O)([O-])OC[C@H]1O[C@@H](N2C=NC3=C2N=CN=C3N)[C@H](O)[C@@H]1OP(=O)([O-])[O-]>>COC1=C2\OCO\C2=C/C(C[C@H]2CN(C(C)=O)[C@@H](CC3=CC=CC=C3)CN2C(=O)/C=C/C2=CC=CC=C2)=C\1.CC(C)(COP(=O)([O-])OP(=O)([O-])OC[C@H]1O[C@@H](N2C=NC3=C2N=CN=C3N)[C@H](O)[C@@H]1OP(=O)([O-])[O-])[C@@H](O)C(=O)NCCC(=O)NCCS.[H+]
Status: approved, chemically balanced.

Enzymes curated in Swiss-Prot (1 proteins, 1 organisms):
- Aspergillus hancockii: O-acetyltransferase hkm3 (P0DUL1; physiological direction left-to-right; experimental; PMID:33242032)

Literature: PMID:33242032

These participants make up RHEA:81143: hancockiamide G + acetyl-CoA = hancockiamide C + CoA + H(+)
